Text mining of the figure suggests these Homo sapiens genes: SAMD3, SMAD2, TNF, SMO, SMAD3, DLX5, RUNX2, SUFU, APC, CTNNB1, MSC, PIEZO1

Caption: Immune cells interacted with jaw stem cells by signaling pathways. (A) TGF-β signaling pathway: The immune cell-derived IL-4 can activate ligands of TGF-β signaling pathway, and macrophages can directly produce ligands to activate this pathway. (B) Hedgehog signaling pathway: Immune cells can upregulate Ihh and Shh via the TL1A/TNFR2 axis and secreting TNF-α, while CD168+ macrophages can directly express ligands of the Hh signaling pathway. (C) Wnt/β-catenin signaling pathway: Both T cells and macrophages can produce ligands for this pathway. (D) Piezo1 signaling pathway: Under mechanical load, the pathway is activated and can promote the expression of ligands of the wnt signaling pathway. Immune cells triggers the activation of these four signaling pathways, which subsequently enhance the expression of osteogenic factors and facilitate the osteogenic differentiation of MSCs through intracellular signal transduction
Paper: Interaction between immuno-stem dual lineages in jaw bone formation and injury repair. Ziyi Liu, et al. Front Cell Dev Biol. 2024;12(NA). PMC10950953, F4
Pathway figure: Immune cells interacted with jaw stem cells by signaling pathways
